Nature and nurture: Confluence of pathway determinism with metabolic and chemical serendipity diversifies Monascus azaphilone pigments
Nature and nurture: Confluence of pathway determinism with metabolic and chemical serendipity diversifies Monascus azaphilone pigments. Wanping Chen, et al. Nat Prod Rep. ;36(4):561-572. PMC6470053, Scheme 1

Shunt pathways (see text for details) are shown to branch from node compounds of the trunk pathway. P1-P6 in square brackets are proposed intermediates that may be too reactive to isolate, or not fully characterized. The names of the enzymes are those in M. ruber M7. This figure was adapted from Chen et al., Chem. Sci., 2017, 8, 4917–4925 – published by The Royal Society of Chemistry - with some modification.

Candidate Homo sapiens genes, from OCR of the figure and alias matching: NDUFAB1, SAT1, ADCY2, ADCY3, ADCY5, ADCY6, ADCY8, ADCY9, ADCY10, ADCY4, ADCY1, ADCY7, SUCO
